Relations of Homo sapiens NECAP1 in Comparative Toxicogenomics Database, through Pathway Commons
Gene-to-gene relations here were derived automatically, often by joining two papers through a shared chemical. They need not mean that one gene acts on the other.

NECAP1 is affected by CGP 52608 [PMID 28238834]; N(alpha)-methyl-L-tryptophan [PMID 31054353]; aflatoxin B1 [PMID 27153756]; all-trans-retinoic acid [PMID 33167477]; benzo[a]pyrene [PMID 27901495]; bisphenol A [PMID 31601247, 34186270]; copper(II) sulfate [PMID 19549813, 19789285]; cyclosporin A [PMID 19770486, 25562108]; fulvestrant [PMID 31601247]; hydrogen peroxide [PMID 23410634]; lead(0) [PMID 28903495]; menadione [PMID 23410634]; methylarsonous acid [PMID 23487506]; sodium arsenite [PMID 28589171]; sunitinib [PMID 31533062]; tert-butyl hydroperoxide [PMID 23410634]; valproic acid [PMID 29154799].
NECAP1 is in a complex with RORA.